# Lunacalcipol (USAN/INN)
KEGG drug D09928

[Properties]
* Formula: C28H42O4S
* Exact mass: 474.2804
* Mol weight: 474.70

[Efficacy]
* Antihyperparathyroidism

[Interactions]
* Drug interaction

[Class]
* Gastrointestinal agent
* DG01607  Vitamin D derivatives

[Classification]
* Drug groups > Gastrointestinal agent > DG01607  Vitamin D derivatives

[Comment]
* Calcitriol analog
* Treatment of secondary hyperparathyroidism

[Cross-references]
* CAS: 250384-82-8
* PubChem: 135626663
* ChEBI: 177662
* LigandBox: D09928
